Pathway figure: Cytoskeleton remodeling signaling, an example of a differentially regulated pathway in the motor cortex of SALS
Paper: Identification of Pharmacological Targets in Amyotrophic Lateral Sclerosis Through Genomic Analysis of Deregulated Genes and Pathways. Sabrina Paratore, et al. Curr Genomics. 2012 Jun;13(4):321-333. PMC3394120, F4
Possible Homo sapiens genes, matched automatically to the figure's text: VLDLR, CDK5, PIN1, CDK5R1, DAB1, FYN, CAT, NEFM, NEFH, NEFL, WASF1, DCTN1, DCTN2, CTNNB1, GSK3B

Caption: Cytoskeleton remodeling signaling, an example of a differentially regulated pathway in the motor cortex of SALS. Thermometers labeled with (1) or (2) indicate expression levels in motor cortex and spinal cord, respectively. Downward thermometers have blue color and indicate down-regulated expression, whereas upward thermometers have red color and indicate up-regulated expression. The mechanism of physical interaction is indicated: B, binding; +P, phosphorylation; T, transformation; TR, transcription regulation; Z, catalysis.
